Biomarkers of primary and acquired resistance occurring in the (A) tumor microenvironment (TME), (B) in the tumor, and (C) host factors
Resistance to immune checkpoint inhibitors in non-small cell lung cancer: biomarkers and therapeutic strategies. Robert J. Walsh, et al. Ther Adv Med Oncol. 2020;12:1758835920937902. PMC7339077, F2

Biomarkers of primary and acquired resistance occurring in the (A) tumor microenvironment (TME), (B) in the tumor, and (C) host factors. Within the TME, factors involved in primary resistance (blue font) includes the presence of (a) immunosuppressive cells including cancer associated fibroblasts (CAFs), myeloid derived suppressor cells (MDSCs), regulatory T cells (T reg), M2 macrophages, and reduced tumor infiltrating lymphocytes (TILs), (b) immune-suppressive molecules such as indoleamine 2,3-dioxygenase (IDO), adenosine, vascular endothelial growth factor (VEGF), glucose, and (c) tumoral factors such as reduced PD-L1 expression, tumor mutation burden (TMB), intra-tumoral heterogeneity (ITH), genetic loss of HLA class I, dysregulated IFN/JAK pathway, aberrant oncologic signaling pathways (PTEN loss, mutations in WNT/b-catenin, LKB1, c-myc). Biomarkers associated with acquired resistance (red font) include (d) loss of B2m and MHC-I, neoantigen evolution with loss of neoepitopes; the IFN/JAK escape pathway with loss of function JAK-1 and JAK-2 mutations and (e) the upregulation of other immune checkpoints such as T-cell immunoglobulin, mucin domain-3 protein (TIM-3), lymphocyte-activation gene 3 (LAG-3), B and T lymphocyte attenuator (BTLA), T-cell immunoreceptor tyrosine-based inhibition motif domain (TIGIT), and V-domain immunoglobulin-containing suppressor of T-cell activation (VISTA). Host factors affecting resistance includes (e) gut microbiome and antibiotic use.

Text mining of the figure suggests these Homo sapiens genes: LAG3, TIGIT, CTNNB1, B2M, PTEN
